PLAT
Organism: Homo sapiens
Protein name: Tissue-type plasminogen activator

Receptors in cell-cell communication lists:
LRP1 (Prolow-density lipoprotein receptor-related protein 1): listed by CellTalkDB, Cellinker (via LIANA), ConnectomeDB2025, EMBRACE (via LIANA), LIANA consensus, LRdb, NicheNet v1, NicheNet v2, OmniPath ligrecextra, Ramilowski 2015, Raredon 2019, connectomeDB2020, iTALK; secreted ligand; literature supported; stimulation; Vasoactive; PMID 10632583, 11560943, 1502153, 25879083
ITGAM (Integrin alpha-M): listed by CellTalkDB, ConnectomeDB2025, LIANA consensus, LRdb, NicheNet v2, OmniPath ligrecextra, Ramilowski 2015, iTALK; inferred from the human pair; putative; PMID 22677557
ITGB2 (Integrin beta-2): listed by CellTalkDB, EMBRACE (via LIANA), LRdb, NicheNet v2, OmniPath ligrecextra, Ramilowski 2015, iTALK; putative; PMID 32196115
ANXA2 (Annexin A2): listed by ConnectomeDB2025; inferred from the human pair; PMID 22677557